(Gal)2 (Glc)1 (GlcNAc)1 (LFuc)1 (Neu5Ac)1
KEGG glycan G05743

Properties:
Mass: 1145
Composition: (Gal)2 (Glc)1 (GlcNAc)1 (LFuc)1 (Neu5Ac)1

Cross-references:
CCSD
GlyTouCan: G33394ZE
JCGGDB: JCGG-STR011889
